Pathway figure: Mechanistic cross-connection between the transforming growth factor beta pathway and bone morphogenetic protein signaling
Paper: Iron and liver fibrosis: Mechanistic and clinical aspects. Kosha J Mehta, et al. World J Gastroenterol. 2019 Feb 7;25(5):521-538. PMC6371002, Figure 2
Candidate Homo sapiens genes, from OCR of the figure and alias matching: HFE, TFR2, BMPR2, HAMP

Caption: Schematic of mechanistic cross-connection between the transforming growth factor beta pathway and bone morphogenetic protein signaling. Shared signalling components between transforming growth factor beta (TGF-β) (fibrosis-related) and bone morphogenetic protein (iron-related) pathways have been shown in hepatic stellate cells and hepatocytes. Previous study demonstrated TGF-β-induced hepcidin expression in human macrophages, while Chen et al[] showed that this occurred through TGF-β-RII/RI in mouse and human hepatocytes via the non-canonical pathway involving small mothers against decapentaplegic protein-1/5/8 phosphorylation. ALK: Activin receptor-like kinase; BMPR: Bone morphogenetic protein receptor; HFE: High iron protein; HSC: Hepatic stellate cell; mHJV: Membrane-bound hemojuvelin protein; P: Phosphorylation; SMAD: Small mothers against decapentaplegic protein; TFR: Transferrin receptor; TGF-β-R: Transforming growth factor receptor.
